SynGO synapse annotation of Il1rap
Organism: Mus musculus
Type: Gene Ontology causal activity model
Rationale: Fig. 3d,e,f ; siRNA-mediated knockdown of IL-1RAcP isoforms in cortical neurons reduced the staining signals for presynaptic Bassoon and decreased the number of dendritic spines. Literal: "The siRNA against Il1rap was transfected into cultured cortical neurons at DIV 10. After 4d of incubation, we observed a significant reduction of staining signals for presynaptic Bassoon along the dendrites of the transfected cortical neurons and a decrease of number of dendritic protrusions (Fig. 3D-F)" Fig. 4a,b; transfected FLAG-IL-1RAcP in cortical neurons increased punctate immunostaining signals for Bassoon Literal: "Transfection of cultured cortical neurons at DIV 12 with the expression vector for FLAG-IL-1RAcP increased punctate immunostaining signals for Bassoon but exerted little effect on dendritic protrusions (Fig. 4) Fig.8 IL-1RAcPb and IL-1RAcP (not shown) requires PTPδ for presynaptic differentiation. Experimental description: Fig. 1; Fig. 3d,e; Fig. 4a,b. Mouse IL-1RAcP is overexpressed HEK293T cells co-cultured with mouse cortical neurons and transfecetd in mouse cortical neurons Literal from M&M - Overexpressed 1RAcP is of mouse species: "The entire coding sequences of mouse IL-1RAcP, IL-1RAcPb, ..." "Cell cultures, transfection, and coculture assay. Primary cortical cultures were prepared from mice at postnatal day 0 (P0) essentially as described previously"
Gene products: Il1rap

Annotated activities:
1. activity of Il1rap [RNAi, cell-based assay, confocal microscopy, over expression analysis: PMID 22357843]
   part of: regulation of presynapse assembly (occurs in glutamatergic synapse (part of cerebral cortex)) [PMID 22357843]